MNXR167678: secondary-alcohol dehydrogenase (coenzyme-F420)

Reaction: oxidized coenzyme F420-(gamma-L-Glu)(n) (MNXM1088840) + a secondary alcohol (MNXM728684) = reduced coenzyme F420-(gamma-L-Glu)(n) (MNXM1088898) + a ketone (MNXM1364674)
Not balanced or not checked.
EC numbers: 1.1.98.5 (secondary-alcohol dehydrogenase (coenzyme-F420))

The same reaction in each source database:
- Rhea 39667: a secondary alcohol + oxidized coenzyme F420-(gamma-L-Glu)(n) + H(+) = a ketone + reduced coenzyme F420-(gamma-L-Glu)(n)
